Simplified scenario model of the ferroptotic pathway
Regulated Cell Death. Walter Gottlieb Land. Damage-Associated Molecular Patterns in Human Diseases. 2018 Mar 28 :427-466. PMC7123501, F6

Simplified scenario model of the ferroptotic pathway. This figure shows the homeostatic scenario (left) and the oxidative form of a non-apoptotic cell death, that is, ferroptosis (right). Ferroptosis is due to disruption of the intracellular thiol antioxidant network, caused by loss/inactivity of intracellular GSH, pharmacological inhibition of GPX4, and/or loss of the GPX4 protein. Iron-dependent lipoxygenase-mediated peroxidation of lipids (predominantly PUFAs) leads to the production of toxic “lipid ROS” which lead to subsequent loss of plasma membrane integrity associated with passive release of DAMPs. In addition, production of ROS in excess may lead to lipid peroxidation. anti-oxid. response antioxidative stress response, Cys 2 cystine, Glu glutamate, GPX4 phospholipid-hydroxyperoxid-glutathione-peroxidase, mtECT mitochondrial electron transport chain, NOX nicotinamide adenine dinucleotide phosphate-dependent oxidase, PUFAs polyunsaturated fatty acids, ROS reactive oxygen species, XO xanthine oxidase. Sources: Refs. [, , ]

Text mining of the figure suggests these Homo sapiens genes: GPX4
